Relations of Homo sapiens SMC1B in Comparative Toxicogenomics Database, through Pathway Commons
Gene-to-gene relations here were derived automatically, often by joining two papers through a shared chemical. They need not mean that one gene acts on the other.

SMC1B has its state changed by OGA.
SMC1B is affected by CGP 52608 [PMID 28238834]; Glyphosate [PMID 31295307]; aflatoxin B1 [PMID 27153756, 30157460]; all-trans-retinoic acid [PMID 33167477]; benzo[a]pyrene [PMID 27901495]; enzyme inhibitor [PMID 23301498]; lead(0) [PMID 19921347]; niclosamide [PMID 36318118]; valproic acid [PMID 29154799].
SMC1B is in a complex with RORA.